# mannosyl-oligosaccharide alpha-1,2-mannosidase
KEGG ortholog K01230
Symbol: MAN1A_C, MNS1_2
EC: 3.2.1.113

## Reactions catalysed
- G10694 + 3 H2O <=> G00012 + 3 D-Mannose (R12479)
- G00011 + 4 H2O <=> G00012 + 4 D-Mannose (R05982)

## Pathways
- N-Glycan biosynthesis (map00510)
- Various types of N-glycan biosynthesis (map00513)
- Metabolic pathways (map01100)
- Protein processing in endoplasmic reticulum (map04141)

## Modules
- N-glycan precursor trimming (M00073)
- N-glycan biosynthesis, high-mannose type (M00074)

## Functional classification
- KEGG Orthology (KO) > Brite Hierarchies > Protein families: genetic information processing > Membrane trafficking
- Enzymes > 3. Hydrolases > 3.2  Glycosylases > 3.2.1  Glycosidases, i.e. enzymes that hydrolyse O- and S-glycosyl compounds > 3.2.1.113  mannosyl-oligosaccharide 1,2-alpha-mannosidase
- Membrane trafficking > Endoplasmic reticulum (ER) - Golgi transport > Forward pathways > ER-Golgi intermediate compartment (ERGIC) proteins

## Genes in model organisms
- Homo sapiens (human): MAN1A2, MAN1B1, MAN1A1, MAN1C1
- Mus musculus (house mouse): Man1a, Man1a2, Man1c1
- Drosophila melanogaster (fruit fly): alpha-Man-Ic, alpha-Man-Ia
- Caenorhabditis elegans (nematode): mans-2, mans-1, mans-4
- Saccharomyces cerevisiae (budding yeast): MNL2
- Arabidopsis thaliana (thale cress): MNS1, MNS2
- Rattus norvegicus (rat): Man1a1, Man1a2, Man1c1
- Danio rerio (zebrafish): 101882461, man1a2, man1b1b, man1b1a, man1a1
- Oryza sativa japonica (Japanese rice): 4336917

## Cross-references
- GO: 0004571
- CAZy: GH47

## References
- Roth J et al. The role of glucosidase II and endomannosidase in glucose trimming of asparagine-linked oligosaccharides. Biochimie 85:287-94 (2003) doi:10.1016/S0300-9084(03)00049-X
- Ruddock LW and Molinari M. N-glycan processing in ER quality control. J Cell Sci 119:4373-80 (2006) doi:10.1242/jcs.03225
- Martinez Benitez E et al. Mnl2, a novel component of the ER associated protein degradation pathway. Biochem Biophys Res Commun 414:528-32 (2011) doi:10.1016/j.bbrc.2011.09.100
